4-amino-2-nitrophenol
Rattus norvegicus, Comparative Toxicogenomics Database, MeSH C013399

4-amino-2-nitrophenol results in increased expression of protein:
- Aldh1a1, Cd44 (PMID 33211169)

4-amino-2-nitrophenol results in decreased expression of protein:
- Krt14 (PMID 33211169)
